# The Helical Macromolecule Nanopore (HmmNP) Family (TC 1.D.66)

Transporter Classification Database family. Class 1: Channels/Pores; subclass 1.D: Non-Ribosomally Synthesized Channels.

An artificial unimolecular transmembrane channel using pore-containing helical macromolecules was reported by Lang et al. 2016. The self-folding, shape-persistent, pore-containing helical macromolecules are able to span the lipid bilayer, and thus result in extraordinary channel stability and high transporting efficiency for protons and cations. The lifetime of this artificial unimolecular channel in the lipid bilayer membrane is long, rivaling those of natural protein channels. Natural channel mimics designed by helically folded polymeric scaffolds will display robust and versatile transport-related properties at single-molecule level.